# Pml (promyelocytic leukemia)

Organism: Mus musculus
Source: PhosphoSitePlus regulatory sites

Modified sites with a known effect (1):
- K497 acetylation: SHEDCSRkIIKMEST | domain DUF3583 | function: intracellular localization | process: transcription, induced | note: regulates PER2 nuclear localization and increases BMAL1/CLOCK transcription activity | PMID 22274616

Protein type: Nucleolus; Oncoprotein; SUMO LIGASE; SUMO conjugating system; SUMO ligase; Transcription factor; Tumor suppressor; Ubiquitin conjugating system
UniProt: Q60953
